# ARHGAP15
Organism: Homo sapiens

Complexes listed under this subunit:
1. ARHGAP15 x4 [PDB; PDB:3byi]